MNXR172373: pteridine reductase

Reaction: Pteridine reductase (MNXM1099856) + NADPH (MNXM738702) = Enzyme-ligand complex (MNXM162296)
Not balanced or not checked.
Compounds:
- Pteridine reductase (MNXM1099856; sabiorkM:30389)
- NADPH (MNXM738702; chebi:57783), C21H26N7O17P3, charge -4, SMILES NC(=O)C1=CN([C@@H]2O[C@H](COP(=O)([O-])OP(=O)([O-])OC[C@H]3O[C@@H](N4C=NC5=C4N=CN=C5N)[C@H](OP(=O)([O-])[O-])[C@@H]3O)[C@@H](O)[C@H]2O)C=CC1
- Enzyme-ligand complex (MNXM162296; sabiorkM:29030)
EC numbers: 1.5.1.33 (pteridine reductase)

The same reaction in each source database:
- SABIO-RK 14516: NADPH + Pteridine reductase = Enzyme-ligand complex
